TFAP4 (transcription factor AP-4 (activating enhancer binding protein 4))
Signalling relations curated in SPIKE. Organism: Homo sapiens.

- Upstream: CREB1 activates (+) TFAP4 by transcription regulation. CREB1 TF target genes [Sherman 2010, PMID 20864035]